ATP5F1A: pathway-derived functional interactions
Reactome functional interaction network. Organism: Homo sapiens.

- ATP5F1A is acted on by [expression control] USF2.
- ATP5F1A is functionally linked, without direction, to [same complex, shared input] AFG3L2, CLPP, CLPX, LONP1.
- ATP5F1A is functionally linked, without direction, to [same complex] ATP5F1B, ATP5F1C, ATP5F1D, ATP5F1E, ATP5MC1, ATP5MC2, ATP5MC3, ATP5ME, ATP5MF, ATP5MG, ATP5MJ, ATP5MK, ATP5PB, ATP5PD, ATP5PF, ATP5PO, DMAC2L, MT-ATP6, MT-ATP8.